Tpm3 (MGI:MGI:1890149)
GO-CAM causal activity model. Organism: Mus musculus.

Annotated activities:
- Tpm3 has actin filament binding; occurs in osteoclast [direct assay: PMID 16765662]
- Tpm3 has protein binding; input Rabl2; occurs in testis [physical interaction: PMID 23055941]
Other statements:
- Tpm3 (located in cleavage furrow (part of 1-cell stage embryo; part of oocyte)) [direct assay: PMID 9473354]
- Tpm3 (located in cortical cytoskeleton (part of 1-cell stage embryo; part of oocyte)) [direct assay: PMID 9473354]
- Tpm3 (located in cortical cytoskeleton (part of osteoclast)) [direct assay: PMID 16765662]
- Tpm3 (located in cytoplasm (part of osteoclast)) [direct assay: PMID 16765662]
- Tpm3 (located in growth cone (part of neuron)) [direct assay: PMID 15888546]
- Tpm3 (located in neuron projection (part of neuron)) [direct assay: PMID 15888546]
- Tpm3 (located in podosome (part of osteoclast)) [direct assay: PMID 16765662]
- Tpm3 (located in stress fiber) [sequence orthology: PMID 16236705]